Organism: Mus musculus
Source: CORUM 5.0

Subunits:
Csf2rb
Inpp5d
Shc1

Complex: Il3rb1-Shc-Ship complex, IL-3-stimulated